An enzyme

Reaction:
2-amino-2-deoxy-D-gluconate = 2-dehydro-3-deoxy-D-gluconate + NH3 (overall reaction)
(1a) 2-amino-2-deoxy-D-gluconate = (2Z,4S,5R)-2-amino-4,5,6-trihydroxyhex-2-enoate + H2O
(1b) (2Z,4S,5R)-2-amino-4,5,6-trihydroxyhex-2-enoate = (4S,5R)-4,5,6-trihydroxy-2-iminohexanoate (spontaneous)
(1c) (4S,5R)-4,5,6-trihydroxy-2-iminohexanoate + H2O = 2-dehydro-3-deoxy-D-gluconate + NH3 (spontaneous)

Reactions in KEGG:
alpha-Amino acid <=> 2,3-Ene acid + Ammonia (R06132)
2-Amino-2-deoxy-D-gluconate <=> 2-Dehydro-3-deoxy-D-gluconate + Ammonia (R01544)
2-Amino-2-deoxy-D-gluconate <=> (2Z,4S,5R)-2-Amino-4,5,6-trihydroxyhex-2-enoate + H2O (R10773)
(2Z,4S,5R)-2-Amino-4,5,6-trihydroxyhex-2-enoate <=> (4S,5R)-4,5,6-Trihydroxy-2-iminohexanoate (R10774)
(4S,5R)-4,5,6-Trihydroxy-2-iminohexanoate + H2O <=> 2-Dehydro-3-deoxy-D-gluconate + Ammonia (R10775)

Substrates:
2-amino-2-deoxy-D-gluconate; (2Z,4S,5R)-2-amino-4,5,6-trihydroxyhex-2-enoate; (4S,5R)-4,5,6-trihydroxy-2-iminohexanoate; H2O

Products:
2-dehydro-3-deoxy-D-gluconate; NH3; (2Z,4S,5R)-2-amino-4,5,6-trihydroxyhex-2-enoate; H2O; (4S,5R)-4,5,6-trihydroxy-2-iminohexanoate

Pathways:
Pentose phosphate pathway (map00030)
Metabolic pathways (map01100)

Name of this enzyme: glucosaminate ammonia-lyase
EC 4.3.1.9
Class: Lyases > Carbon-nitrogen lyases > Ammonia-lyases
Systematic name: 2-amino-2-deoxy-D-gluconate ammonia-lyase (isomerizing; 2-dehydro-3-deoxy-D-gluconate-forming)
Also called: glucosaminic dehydrase; D-glucosaminate dehydratase; D-glucosaminic acid dehydrase; aminodeoxygluconate dehydratase; 2-amino-2-deoxy-D-gluconate hydro-lyase (deaminating); aminodeoxygluconate ammonia-lyase; 2-amino-2-deoxy-D-gluconate ammonia-lyase; D-glucosaminate ammonia-lyase; D-glucosaminate ammonia-lyase (isomerizing; 2-dehydro-3-deoxy-D-gluconate-forming)

Comment:
Contains pyridoxal phosphate. The enzyme releases an unstable enamine product that tautomerizes to an imine form, which undergoes spontaneous hydrolytic deamination to form the final product.

Orthologs:
glucosaminate ammonia-lyase (K22345)

History:
EC 4.3.1.9 created 1972, (EC 4.3.1.21 created 1965 as EC 4.2.1.26, transferred 2002 to EC 4.3.1.21, incorporated 2004) modified 2004

References:
Imanaga Y. Metabolism of D-glucosamine. III. Enzymic degradation of D-glucosaminic acid. J Biochem (Tokyo) 45:647-650 (1958)
Merrick JM and Roseman S. D-Glucosaminic acid dehydrase. Methods Enzymol 9:657-660 (1966)
Iwamoto R et al. D-glucosaminate dehydratase from Agrobacterium radiobacter. Physicochemical and enzymological properties. J Biochem (Tokyo) 91:283-9 (1982) PMID:7068563
Iwamoto R et al. D-glucosaminate aldolase activity of D-glucosaminate dehydratase from Pseudomonas fluorescens and its requirement for Mn2+ ion. Biosci Biotechnol Biochem 59:408-11 (1995) PMID:7766176
